Organism: Homo sapiens
Source: UniProt keyword, keyword

Members (7):
- CPLX2, GRP, LAT, LAT2, PLA2G3, PTGDR, PTGDS

Category: Mast cell degranulation